A human disease entry

[Genes]
  (WHIMS) CXCR4 (C-X-C motif chemokine receptor 4)

[Pathways]
  Cytokine-cytokine receptor interaction (hsa04060)

[Networks]
  Chemokine signaling (nt06533)

[Drugs]
  Mavorixafor

This disease is WHIM syndrome.
KEGG disease H00097
Category: Primary immunodeficiency

WHIM (an acronym for warts, hypogammaglobulinemia, infections and myelokathexis, a form of neutropenia) syndrome is a congenital immunodeficiency disease characterized by neutropenia, hypogammaglobulinemia and susceptibility to human papillomavirus (HPV) infection. Affected individuals have mutations that variably truncate the cytoplasmic tail domain of CXC chemokine receptor 4 (CXCR4). Leukocytes expressing truncated CXCR4 display enhanced responses to the receptor ligand CXCL12, including chemotaxis, which likely impair their trafficking and contribute to the immunohematologic clinical manifestations of the syndrome.

[Parent group]
  Disorders of innate immunity
  Primary immunodeficiency disease

[Classification]
  Human diseases in ICD-11 classification > 04 Diseases of the immune system > Primary immunodeficiencies > 4A00  Primary immunodeficiencies due to disorders of innate immunity
  Pathway-based classification of diseases > Immune system > nt06533  Chemokine signaling

[Cross-references]
  ICD-11: 4A00.Y
  MeSH: C536697
  OMIM: 193670

[References]
  Kawai T and Malech HL. WHIM syndrome: congenital immune deficiency disease. Curr Opin Hematol 16:20-6 (2009) PMID:19057201 [description, gene]
  Lagane B et al. CXCR4 dimerization and beta-arrestin-mediated signaling account for the enhanced chemotaxis to CXCL12 in WHIM syndrome. Blood 112:34-44 (2008) PMID:18436740 [WHIMS1]
